Pathway figure: Cutibacterium acnes: An Emerging Prostate Cancer Pathogen
Paper: Cutibacterium acnes: An Emerging Prostate Cancer Pathogen. Luka Brajdic, et al. Biology (Basel). 2026 Jan;15(1). PMC12784726, F3
Candidate Homo sapiens genes, from OCR of the figure and alias matching: TNF, CCL18, CCL17, IMPACT, BRCA2

Caption: C. acnes can exhibit pro/tumorigenic effects on host cells through multiple mechanisms. (a) Activation of macrophage activity. C. acnes can stimulate macrophages through toll-like receptors (TLR), leading to release of tumour necrosis factor (TNF) and Interferon gamma (IFN-γ), as well as upregulation of immunosuppressive genes PD-L1 and CCL17/18. (b) DNA damage and DNA repair pathway dysregulation. When localised in perinuclear vesicles, intracellular presence of C. acnes was associated with DNA damage as indicated by increased γH2AX, as well as impaired DNA repair pathway regulation through downregulation of BRCA2. (c) Modification of the extracellular matrix. Direct changes can be exhibited by C. acnes through its hyaluronate lyase activity, which degrades hyaluronic acid. Indirectly, C. acnes can also lead to increased host cell MMP production during infection, which can lead to collagen degradation and subsequent decrease in ECM tissue stiffness. (d) Release of extracellular vesicle cargo. C. acnes release EVs containing PAMPs and virulence factors, which can be internalised by host cells to lead to increased invasiveness, or access circulation. Illustration created using NIAID NIH BIOART. Source: https://bioart.niaid.nih.gov/ (accessed on 30 September 2025)
